Curated chemical-gene interactions, Comparative Toxicogenomics Database (part 50 of 110)
Organism: Homo sapiens

- [NOG protein co-treated with methylmercuric chloride co-treated with the compound co-treated with 4-(5-benzo(1,3)dioxol-5-yl-4-pyridin-2-yl-1H-imidazol-2-yl)benzamide] results in increased expression of LARP1 mRNA (PMID 27188386)
- [NOG protein co-treated with Phenylmercuric Acetate co-treated with the compound co-treated with 4-(5-benzo(1,3)dioxol-5-yl-4-pyridin-2-yl-1H-imidazol-2-yl)benzamide] results in increased expression of LARP1B mRNA (PMID 27188386)
- [NOG protein co-treated with Valproic Acid co-treated with the compound co-treated with 4-(5-benzo(1,3)dioxol-5-yl-4-pyridin-2-yl-1H-imidazol-2-yl)benzamide] results in increased expression of LARP1B mRNA (PMID 27188386)
- [NOG protein co-treated with entinostat co-treated with the compound co-treated with 4-(5-benzo(1,3)dioxol-5-yl-4-pyridin-2-yl-1H-imidazol-2-yl)benzamide] results in increased expression of LARP4 mRNA (PMID 27188386)
- [NOG protein co-treated with Mercuric Chloride co-treated with the compound co-treated with 4-(5-benzo(1,3)dioxol-5-yl-4-pyridin-2-yl-1H-imidazol-2-yl)benzamide] results in increased expression of LARP4 mRNA (PMID 27188386)
- [NOG protein co-treated with Phenylmercuric Acetate co-treated with the compound co-treated with 4-(5-benzo(1,3)dioxol-5-yl-4-pyridin-2-yl-1H-imidazol-2-yl)benzamide] results in increased expression of LARP6 mRNA (PMID 27188386)
- [NOG protein co-treated with Valproic Acid co-treated with the compound co-treated with 4-(5-benzo(1,3)dioxol-5-yl-4-pyridin-2-yl-1H-imidazol-2-yl)benzamide] results in increased expression of LARP6 mRNA (PMID 27188386)
- [NOG protein co-treated with entinostat co-treated with the compound co-treated with 4-(5-benzo(1,3)dioxol-5-yl-4-pyridin-2-yl-1H-imidazol-2-yl)benzamide] results in increased expression of LARP7 mRNA (PMID 27188386)
- [NOG protein co-treated with trichostatin A co-treated with the compound co-treated with 4-(5-benzo(1,3)dioxol-5-yl-4-pyridin-2-yl-1H-imidazol-2-yl)benzamide] results in decreased expression of LARS1 mRNA (PMID 27188386)
- [NOG protein co-treated with Valproic Acid co-treated with the compound co-treated with 4-(5-benzo(1,3)dioxol-5-yl-4-pyridin-2-yl-1H-imidazol-2-yl)benzamide] results in decreased expression of LARS1 mRNA (PMID 27188386)
- [NOG protein co-treated with Phenylmercuric Acetate co-treated with the compound co-treated with 4-(5-benzo(1,3)dioxol-5-yl-4-pyridin-2-yl-1H-imidazol-2-yl)benzamide] results in decreased expression of LASP1NB mRNA (PMID 27188386)
- [NOG protein co-treated with trichostatin A co-treated with the compound co-treated with 4-(5-benzo(1,3)dioxol-5-yl-4-pyridin-2-yl-1H-imidazol-2-yl)benzamide] results in decreased expression of LATS2 mRNA (PMID 27188386)
- [NOG protein co-treated with entinostat co-treated with the compound co-treated with 4-(5-benzo(1,3)dioxol-5-yl-4-pyridin-2-yl-1H-imidazol-2-yl)benzamide] results in increased expression of LAYN mRNA (PMID 27188386)
- [NOG protein co-treated with mercuric bromide co-treated with the compound co-treated with 4-(5-benzo(1,3)dioxol-5-yl-4-pyridin-2-yl-1H-imidazol-2-yl)benzamide] results in increased expression of LAYN mRNA (PMID 27188386)
- [NOG protein co-treated with Panobinostat co-treated with the compound co-treated with 4-(5-benzo(1,3)dioxol-5-yl-4-pyridin-2-yl-1H-imidazol-2-yl)benzamide] results in increased expression of LAYN mRNA (PMID 27188386)
- [NOG protein co-treated with p-Chloromercuribenzoic Acid co-treated with the compound co-treated with 4-(5-benzo(1,3)dioxol-5-yl-4-pyridin-2-yl-1H-imidazol-2-yl)benzamide] results in increased expression of LAYN mRNA (PMID 27188386)
- [NOG protein co-treated with Phenylmercuric Acetate co-treated with the compound co-treated with 4-(5-benzo(1,3)dioxol-5-yl-4-pyridin-2-yl-1H-imidazol-2-yl)benzamide] results in increased expression of LAYN mRNA (PMID 27188386)
- [NOG protein co-treated with trichostatin A co-treated with the compound co-treated with 4-(5-benzo(1,3)dioxol-5-yl-4-pyridin-2-yl-1H-imidazol-2-yl)benzamide] results in increased expression of LAYN mRNA (PMID 27188386)
- [NOG protein co-treated with Valproic Acid co-treated with the compound co-treated with 4-(5-benzo(1,3)dioxol-5-yl-4-pyridin-2-yl-1H-imidazol-2-yl)benzamide] results in increased expression of LAYN mRNA (PMID 27188386)
- [NOG protein co-treated with entinostat co-treated with the compound co-treated with 4-(5-benzo(1,3)dioxol-5-yl-4-pyridin-2-yl-1H-imidazol-2-yl)benzamide] results in decreased expression of LCA5 mRNA (PMID 27188386)
- [NOG protein co-treated with trichostatin A co-treated with the compound co-treated with 4-(5-benzo(1,3)dioxol-5-yl-4-pyridin-2-yl-1H-imidazol-2-yl)benzamide] results in decreased expression of LCA5 mRNA (PMID 27188386)
- [NOG protein co-treated with entinostat co-treated with the compound co-treated with 4-(5-benzo(1,3)dioxol-5-yl-4-pyridin-2-yl-1H-imidazol-2-yl)benzamide] results in increased expression of LCK mRNA (PMID 27188386)
- [NOG protein co-treated with p-Chloromercuribenzoic Acid co-treated with the compound co-treated with 4-(5-benzo(1,3)dioxol-5-yl-4-pyridin-2-yl-1H-imidazol-2-yl)benzamide] results in increased expression of LCN1 mRNA (PMID 27188386)
- [NOG protein co-treated with Phenylmercuric Acetate co-treated with the compound co-treated with 4-(5-benzo(1,3)dioxol-5-yl-4-pyridin-2-yl-1H-imidazol-2-yl)benzamide] results in decreased expression of LCOR mRNA (PMID 27188386)
- [NOG protein co-treated with Phenylmercuric Acetate co-treated with the compound co-treated with 4-(5-benzo(1,3)dioxol-5-yl-4-pyridin-2-yl-1H-imidazol-2-yl)benzamide] results in increased expression of LCP1 mRNA (PMID 27188386)
- [NOG protein co-treated with Valproic Acid co-treated with the compound co-treated with 4-(5-benzo(1,3)dioxol-5-yl-4-pyridin-2-yl-1H-imidazol-2-yl)benzamide] results in increased expression of LCP2 mRNA (PMID 27188386)
- [NOG protein co-treated with belinostat co-treated with the compound co-treated with 4-(5-benzo(1,3)dioxol-5-yl-4-pyridin-2-yl-1H-imidazol-2-yl)benzamide] results in decreased expression of LCTL mRNA (PMID 27188386)
- [NOG protein co-treated with entinostat co-treated with the compound co-treated with 4-(5-benzo(1,3)dioxol-5-yl-4-pyridin-2-yl-1H-imidazol-2-yl)benzamide] results in decreased expression of LCTL mRNA (PMID 27188386)
- [NOG protein co-treated with Panobinostat co-treated with the compound co-treated with 4-(5-benzo(1,3)dioxol-5-yl-4-pyridin-2-yl-1H-imidazol-2-yl)benzamide] results in decreased expression of LCTL mRNA (PMID 27188386)
- [NOG protein co-treated with Phenylmercuric Acetate co-treated with the compound co-treated with 4-(5-benzo(1,3)dioxol-5-yl-4-pyridin-2-yl-1H-imidazol-2-yl)benzamide] results in decreased expression of LCTL mRNA (PMID 27188386)
- [NOG protein co-treated with trichostatin A co-treated with the compound co-treated with 4-(5-benzo(1,3)dioxol-5-yl-4-pyridin-2-yl-1H-imidazol-2-yl)benzamide] results in decreased expression of LCTL mRNA (PMID 27188386)
- [NOG protein co-treated with Valproic Acid co-treated with the compound co-treated with 4-(5-benzo(1,3)dioxol-5-yl-4-pyridin-2-yl-1H-imidazol-2-yl)benzamide] results in decreased expression of LCTL mRNA (PMID 27188386)
- [NOG protein co-treated with Phenylmercuric Acetate co-treated with the compound co-treated with 4-(5-benzo(1,3)dioxol-5-yl-4-pyridin-2-yl-1H-imidazol-2-yl)benzamide] results in decreased expression of LDB2 mRNA (PMID 27188386)
- [NOG protein co-treated with trichostatin A co-treated with the compound co-treated with 4-(5-benzo(1,3)dioxol-5-yl-4-pyridin-2-yl-1H-imidazol-2-yl)benzamide] results in increased expression of LDB2 mRNA (PMID 27188386)
- [NOG protein co-treated with Valproic Acid co-treated with the compound co-treated with 4-(5-benzo(1,3)dioxol-5-yl-4-pyridin-2-yl-1H-imidazol-2-yl)benzamide] results in increased expression of LDB2 mRNA (PMID 27188386)
- [NOG protein co-treated with Vorinostat co-treated with the compound co-treated with 4-(5-benzo(1,3)dioxol-5-yl-4-pyridin-2-yl-1H-imidazol-2-yl)benzamide] results in increased expression of LDB2 mRNA (PMID 27188386)
- [NOG protein co-treated with Phenylmercuric Acetate co-treated with the compound co-treated with 4-(5-benzo(1,3)dioxol-5-yl-4-pyridin-2-yl-1H-imidazol-2-yl)benzamide] results in decreased expression of LDHA mRNA (PMID 27188386)
- [NOG protein co-treated with trichostatin A co-treated with the compound co-treated with 4-(5-benzo(1,3)dioxol-5-yl-4-pyridin-2-yl-1H-imidazol-2-yl)benzamide] results in increased expression of LDHA mRNA (PMID 27188386)
- [NOG protein co-treated with Valproic Acid co-treated with the compound co-treated with 4-(5-benzo(1,3)dioxol-5-yl-4-pyridin-2-yl-1H-imidazol-2-yl)benzamide] results in increased expression of LDHA mRNA (PMID 27188386)
- [NOG protein co-treated with entinostat co-treated with the compound co-treated with 4-(5-benzo(1,3)dioxol-5-yl-4-pyridin-2-yl-1H-imidazol-2-yl)benzamide] results in increased expression of LDHD mRNA (PMID 27188386)
- [NOG protein co-treated with Panobinostat co-treated with the compound co-treated with 4-(5-benzo(1,3)dioxol-5-yl-4-pyridin-2-yl-1H-imidazol-2-yl)benzamide] results in increased expression of LDHD mRNA (PMID 27188386)
- [NOG protein co-treated with Phenylmercuric Acetate co-treated with the compound co-treated with 4-(5-benzo(1,3)dioxol-5-yl-4-pyridin-2-yl-1H-imidazol-2-yl)benzamide] results in decreased expression of LDLR mRNA (PMID 27188386)
- [NOG protein co-treated with Phenylmercuric Acetate co-treated with the compound co-treated with 4-(5-benzo(1,3)dioxol-5-yl-4-pyridin-2-yl-1H-imidazol-2-yl)benzamide] results in decreased expression of LDLRAD3 mRNA (PMID 27188386)
- [NOG protein co-treated with trichostatin A co-treated with the compound co-treated with 4-(5-benzo(1,3)dioxol-5-yl-4-pyridin-2-yl-1H-imidazol-2-yl)benzamide] results in decreased expression of LDLRAD3 mRNA (PMID 27188386)
- [NOG protein co-treated with Valproic Acid co-treated with the compound co-treated with 4-(5-benzo(1,3)dioxol-5-yl-4-pyridin-2-yl-1H-imidazol-2-yl)benzamide] results in decreased expression of LDLRAD3 mRNA (PMID 27188386)
- [NOG protein co-treated with entinostat co-treated with the compound co-treated with 4-(5-benzo(1,3)dioxol-5-yl-4-pyridin-2-yl-1H-imidazol-2-yl)benzamide] results in increased expression of LDLRAP1 mRNA (PMID 27188386)
- [NOG protein co-treated with trichostatin A co-treated with the compound co-treated with 4-(5-benzo(1,3)dioxol-5-yl-4-pyridin-2-yl-1H-imidazol-2-yl)benzamide] results in increased expression of LDLRAP1 mRNA (PMID 27188386)
- [NOG protein co-treated with Valproic Acid co-treated with the compound co-treated with 4-(5-benzo(1,3)dioxol-5-yl-4-pyridin-2-yl-1H-imidazol-2-yl)benzamide] results in increased expression of LDLRAP1 mRNA (PMID 27188386)
- [NOG protein co-treated with trichostatin A co-treated with the compound co-treated with 4-(5-benzo(1,3)dioxol-5-yl-4-pyridin-2-yl-1H-imidazol-2-yl)benzamide] results in increased expression of LEF1 mRNA (PMID 27188386)
- [NOG protein co-treated with entinostat co-treated with the compound co-treated with 4-(5-benzo(1,3)dioxol-5-yl-4-pyridin-2-yl-1H-imidazol-2-yl)benzamide] results in decreased expression of LEMD1 mRNA (PMID 27188386)
- [NOG protein co-treated with Panobinostat co-treated with the compound co-treated with 4-(5-benzo(1,3)dioxol-5-yl-4-pyridin-2-yl-1H-imidazol-2-yl)benzamide] results in decreased expression of LEMD1 mRNA (PMID 27188386)
- [NOG protein co-treated with Phenylmercuric Acetate co-treated with the compound co-treated with 4-(5-benzo(1,3)dioxol-5-yl-4-pyridin-2-yl-1H-imidazol-2-yl)benzamide] results in decreased expression of LEMD1 mRNA (PMID 27188386)
- [NOG protein co-treated with trichostatin A co-treated with the compound co-treated with 4-(5-benzo(1,3)dioxol-5-yl-4-pyridin-2-yl-1H-imidazol-2-yl)benzamide] results in decreased expression of LEMD1 mRNA (PMID 27188386)
- [NOG protein co-treated with Valproic Acid co-treated with the compound co-treated with 4-(5-benzo(1,3)dioxol-5-yl-4-pyridin-2-yl-1H-imidazol-2-yl)benzamide] results in decreased expression of LEMD1 mRNA (PMID 27188386)
- [NOG protein co-treated with Phenylmercuric Acetate co-treated with the compound co-treated with 4-(5-benzo(1,3)dioxol-5-yl-4-pyridin-2-yl-1H-imidazol-2-yl)benzamide] results in increased expression of LEPR mRNA (PMID 27188386)
- [NOG protein co-treated with Phenylmercuric Acetate co-treated with the compound co-treated with 4-(5-benzo(1,3)dioxol-5-yl-4-pyridin-2-yl-1H-imidazol-2-yl)benzamide] results in increased expression of LEPROT mRNA (PMID 27188386)
- [NOG protein co-treated with p-Chloromercuribenzoic Acid co-treated with the compound co-treated with 4-(5-benzo(1,3)dioxol-5-yl-4-pyridin-2-yl-1H-imidazol-2-yl)benzamide] results in decreased expression of LFNG mRNA (PMID 27188386)
- [NOG protein co-treated with Phenylmercuric Acetate co-treated with the compound co-treated with 4-(5-benzo(1,3)dioxol-5-yl-4-pyridin-2-yl-1H-imidazol-2-yl)benzamide] results in decreased expression of LFNG mRNA (PMID 27188386)
- [NOG protein co-treated with trichostatin A co-treated with the compound co-treated with 4-(5-benzo(1,3)dioxol-5-yl-4-pyridin-2-yl-1H-imidazol-2-yl)benzamide] results in decreased expression of LFNG mRNA (PMID 27188386)
- [NOG protein co-treated with Valproic Acid co-treated with the compound co-treated with 4-(5-benzo(1,3)dioxol-5-yl-4-pyridin-2-yl-1H-imidazol-2-yl)benzamide] results in decreased expression of LFNG mRNA (PMID 27188386)
- [NOG protein co-treated with Vorinostat co-treated with the compound co-treated with 4-(5-benzo(1,3)dioxol-5-yl-4-pyridin-2-yl-1H-imidazol-2-yl)benzamide] results in decreased expression of LFNG mRNA (PMID 27188386)
- [NOG protein co-treated with Panobinostat co-treated with the compound co-treated with 4-(5-benzo(1,3)dioxol-5-yl-4-pyridin-2-yl-1H-imidazol-2-yl)benzamide] results in increased expression of LGALS1 mRNA (PMID 27188386)
- [NOG protein co-treated with Phenylmercuric Acetate co-treated with the compound co-treated with 4-(5-benzo(1,3)dioxol-5-yl-4-pyridin-2-yl-1H-imidazol-2-yl)benzamide] results in decreased expression of LGALS1 mRNA (PMID 27188386)
- [NOG protein co-treated with trichostatin A co-treated with the compound co-treated with 4-(5-benzo(1,3)dioxol-5-yl-4-pyridin-2-yl-1H-imidazol-2-yl)benzamide] results in increased expression of LGALS1 mRNA (PMID 27188386)
- [NOG protein co-treated with Valproic Acid co-treated with the compound co-treated with 4-(5-benzo(1,3)dioxol-5-yl-4-pyridin-2-yl-1H-imidazol-2-yl)benzamide] results in increased expression of LGALS1 mRNA (PMID 27188386)
- [NOG protein co-treated with entinostat co-treated with the compound co-treated with 4-(5-benzo(1,3)dioxol-5-yl-4-pyridin-2-yl-1H-imidazol-2-yl)benzamide] results in increased expression of LGALS3 mRNA (PMID 27188386)
- [NOG protein co-treated with mercuric bromide co-treated with the compound co-treated with 4-(5-benzo(1,3)dioxol-5-yl-4-pyridin-2-yl-1H-imidazol-2-yl)benzamide] results in increased expression of LGALS3 mRNA (PMID 27188386)
- [NOG protein co-treated with Panobinostat co-treated with the compound co-treated with 4-(5-benzo(1,3)dioxol-5-yl-4-pyridin-2-yl-1H-imidazol-2-yl)benzamide] results in increased expression of LGALS3 mRNA (PMID 27188386)
- [NOG protein co-treated with Phenylmercuric Acetate co-treated with the compound co-treated with 4-(5-benzo(1,3)dioxol-5-yl-4-pyridin-2-yl-1H-imidazol-2-yl)benzamide] results in increased expression of LGALS3 mRNA (PMID 27188386)
- [NOG protein co-treated with trichostatin A co-treated with the compound co-treated with 4-(5-benzo(1,3)dioxol-5-yl-4-pyridin-2-yl-1H-imidazol-2-yl)benzamide] results in increased expression of LGALS3 mRNA (PMID 27188386)
- [NOG protein co-treated with Valproic Acid co-treated with the compound co-treated with 4-(5-benzo(1,3)dioxol-5-yl-4-pyridin-2-yl-1H-imidazol-2-yl)benzamide] results in increased expression of LGALS3 mRNA (PMID 27188386)
- [NOG protein co-treated with Vorinostat co-treated with the compound co-treated with 4-(5-benzo(1,3)dioxol-5-yl-4-pyridin-2-yl-1H-imidazol-2-yl)benzamide] results in increased expression of LGALS3 mRNA (PMID 27188386)
- [NOG protein co-treated with Valproic Acid co-treated with the compound co-treated with 4-(5-benzo(1,3)dioxol-5-yl-4-pyridin-2-yl-1H-imidazol-2-yl)benzamide] results in decreased expression of LGALS3BP mRNA (PMID 27188386)
- [NOG protein co-treated with mercuric bromide co-treated with the compound co-treated with 4-(5-benzo(1,3)dioxol-5-yl-4-pyridin-2-yl-1H-imidazol-2-yl)benzamide] results in increased expression of LGALS8 mRNA (PMID 27188386)
- [NOG protein co-treated with Phenylmercuric Acetate co-treated with the compound co-treated with 4-(5-benzo(1,3)dioxol-5-yl-4-pyridin-2-yl-1H-imidazol-2-yl)benzamide] results in increased expression of LGALS8 mRNA (PMID 27188386)
- [NOG protein co-treated with Valproic Acid co-treated with the compound co-treated with 4-(5-benzo(1,3)dioxol-5-yl-4-pyridin-2-yl-1H-imidazol-2-yl)benzamide] results in increased expression of LGALS8 mRNA (PMID 27188386)
- [NOG protein co-treated with Valproic Acid co-treated with the compound co-treated with 4-(5-benzo(1,3)dioxol-5-yl-4-pyridin-2-yl-1H-imidazol-2-yl)benzamide] results in decreased expression of LGI1 mRNA (PMID 27188386)
- [NOG protein co-treated with Phenylmercuric Acetate co-treated with the compound co-treated with 4-(5-benzo(1,3)dioxol-5-yl-4-pyridin-2-yl-1H-imidazol-2-yl)benzamide] results in decreased expression of LGR4 mRNA (PMID 27188386)
- [NOG protein co-treated with trichostatin A co-treated with the compound co-treated with 4-(5-benzo(1,3)dioxol-5-yl-4-pyridin-2-yl-1H-imidazol-2-yl)benzamide] results in decreased expression of LGR4 mRNA (PMID 27188386)
- [NOG protein co-treated with entinostat co-treated with the compound co-treated with 4-(5-benzo(1,3)dioxol-5-yl-4-pyridin-2-yl-1H-imidazol-2-yl)benzamide] results in decreased expression of LGR5 mRNA (PMID 27188386)
- [NOG protein co-treated with Valproic Acid co-treated with the compound co-treated with 4-(5-benzo(1,3)dioxol-5-yl-4-pyridin-2-yl-1H-imidazol-2-yl)benzamide] results in decreased expression of LGR5 mRNA (PMID 27188386)
- [NOG protein co-treated with mercuric bromide co-treated with the compound co-treated with 4-(5-benzo(1,3)dioxol-5-yl-4-pyridin-2-yl-1H-imidazol-2-yl)benzamide] results in decreased expression of LHFPL4 mRNA (PMID 27188386)
- [NOG protein co-treated with Phenylmercuric Acetate co-treated with the compound co-treated with 4-(5-benzo(1,3)dioxol-5-yl-4-pyridin-2-yl-1H-imidazol-2-yl)benzamide] results in decreased expression of LHFPL4 mRNA (PMID 27188386)
- [NOG protein co-treated with entinostat co-treated with the compound co-treated with 4-(5-benzo(1,3)dioxol-5-yl-4-pyridin-2-yl-1H-imidazol-2-yl)benzamide] results in increased expression of LHFPL6 mRNA (PMID 27188386)
- [NOG protein co-treated with mercuric bromide co-treated with the compound co-treated with 4-(5-benzo(1,3)dioxol-5-yl-4-pyridin-2-yl-1H-imidazol-2-yl)benzamide] results in increased expression of LHFPL6 mRNA (PMID 27188386)
- [NOG protein co-treated with Panobinostat co-treated with the compound co-treated with 4-(5-benzo(1,3)dioxol-5-yl-4-pyridin-2-yl-1H-imidazol-2-yl)benzamide] results in increased expression of LHFPL6 mRNA (PMID 27188386)
- [NOG protein co-treated with Phenylmercuric Acetate co-treated with the compound co-treated with 4-(5-benzo(1,3)dioxol-5-yl-4-pyridin-2-yl-1H-imidazol-2-yl)benzamide] results in increased expression of LHFPL6 mRNA (PMID 27188386)
- [NOG protein co-treated with trichostatin A co-treated with the compound co-treated with 4-(5-benzo(1,3)dioxol-5-yl-4-pyridin-2-yl-1H-imidazol-2-yl)benzamide] results in increased expression of LHFPL6 mRNA (PMID 27188386)
- [NOG protein co-treated with Valproic Acid co-treated with the compound co-treated with 4-(5-benzo(1,3)dioxol-5-yl-4-pyridin-2-yl-1H-imidazol-2-yl)benzamide] results in increased expression of LHFPL6 mRNA (PMID 27188386)
- [NOG protein co-treated with belinostat co-treated with the compound co-treated with 4-(5-benzo(1,3)dioxol-5-yl-4-pyridin-2-yl-1H-imidazol-2-yl)benzamide] results in decreased expression of LHX2 mRNA (PMID 27188386)
- [NOG protein co-treated with entinostat co-treated with the compound co-treated with 4-(5-benzo(1,3)dioxol-5-yl-4-pyridin-2-yl-1H-imidazol-2-yl)benzamide] results in decreased expression of LHX2 mRNA (PMID 27188386)
- [NOG protein co-treated with Panobinostat co-treated with the compound co-treated with 4-(5-benzo(1,3)dioxol-5-yl-4-pyridin-2-yl-1H-imidazol-2-yl)benzamide] results in decreased expression of LHX2 mRNA (PMID 27188386)
- [NOG protein co-treated with Phenylmercuric Acetate co-treated with the compound co-treated with 4-(5-benzo(1,3)dioxol-5-yl-4-pyridin-2-yl-1H-imidazol-2-yl)benzamide] results in decreased expression of LHX2 mRNA (PMID 27188386)
- [NOG protein co-treated with trichostatin A co-treated with the compound co-treated with 4-(5-benzo(1,3)dioxol-5-yl-4-pyridin-2-yl-1H-imidazol-2-yl)benzamide] results in decreased expression of LHX2 mRNA (PMID 27188386)
- [NOG protein co-treated with Valproic Acid co-treated with the compound co-treated with 4-(5-benzo(1,3)dioxol-5-yl-4-pyridin-2-yl-1H-imidazol-2-yl)benzamide] results in decreased expression of LHX2 mRNA (PMID 27188386)
- [NOG protein co-treated with Vorinostat co-treated with the compound co-treated with 4-(5-benzo(1,3)dioxol-5-yl-4-pyridin-2-yl-1H-imidazol-2-yl)benzamide] results in decreased expression of LHX2 mRNA (PMID 27188386)
- [NOG protein co-treated with belinostat co-treated with the compound co-treated with 4-(5-benzo(1,3)dioxol-5-yl-4-pyridin-2-yl-1H-imidazol-2-yl)benzamide] results in increased expression of LHX8 mRNA (PMID 27188386)
- [NOG protein co-treated with entinostat co-treated with the compound co-treated with 4-(5-benzo(1,3)dioxol-5-yl-4-pyridin-2-yl-1H-imidazol-2-yl)benzamide] results in increased expression of LHX8 mRNA (PMID 27188386)
- [NOG protein co-treated with mercuric bromide co-treated with the compound co-treated with 4-(5-benzo(1,3)dioxol-5-yl-4-pyridin-2-yl-1H-imidazol-2-yl)benzamide] results in increased expression of LHX8 mRNA (PMID 27188386)
- [NOG protein co-treated with Panobinostat co-treated with the compound co-treated with 4-(5-benzo(1,3)dioxol-5-yl-4-pyridin-2-yl-1H-imidazol-2-yl)benzamide] results in increased expression of LHX8 mRNA (PMID 27188386)
- [NOG protein co-treated with p-Chloromercuribenzoic Acid co-treated with the compound co-treated with 4-(5-benzo(1,3)dioxol-5-yl-4-pyridin-2-yl-1H-imidazol-2-yl)benzamide] results in increased expression of LHX8 mRNA (PMID 27188386)
- [NOG protein co-treated with trichostatin A co-treated with the compound co-treated with 4-(5-benzo(1,3)dioxol-5-yl-4-pyridin-2-yl-1H-imidazol-2-yl)benzamide] results in increased expression of LHX8 mRNA (PMID 27188386)
- [NOG protein co-treated with Valproic Acid co-treated with the compound co-treated with 4-(5-benzo(1,3)dioxol-5-yl-4-pyridin-2-yl-1H-imidazol-2-yl)benzamide] results in increased expression of LHX8 mRNA (PMID 27188386)
- [NOG protein co-treated with Phenylmercuric Acetate co-treated with the compound co-treated with 4-(5-benzo(1,3)dioxol-5-yl-4-pyridin-2-yl-1H-imidazol-2-yl)benzamide] results in decreased expression of LHX9 mRNA (PMID 27188386)
- [NOG protein co-treated with belinostat co-treated with the compound co-treated with 4-(5-benzo(1,3)dioxol-5-yl-4-pyridin-2-yl-1H-imidazol-2-yl)benzamide] results in increased expression of LIFR mRNA (PMID 27188386)
- [NOG protein co-treated with entinostat co-treated with the compound co-treated with 4-(5-benzo(1,3)dioxol-5-yl-4-pyridin-2-yl-1H-imidazol-2-yl)benzamide] results in increased expression of LIFR mRNA (PMID 27188386)
- [NOG protein co-treated with mercuric bromide co-treated with the compound co-treated with 4-(5-benzo(1,3)dioxol-5-yl-4-pyridin-2-yl-1H-imidazol-2-yl)benzamide] results in increased expression of LIFR mRNA (PMID 27188386)
- [NOG protein co-treated with methylmercuric chloride co-treated with the compound co-treated with 4-(5-benzo(1,3)dioxol-5-yl-4-pyridin-2-yl-1H-imidazol-2-yl)benzamide] results in increased expression of LIFR mRNA (PMID 27188386)
- [NOG protein co-treated with Panobinostat co-treated with the compound co-treated with 4-(5-benzo(1,3)dioxol-5-yl-4-pyridin-2-yl-1H-imidazol-2-yl)benzamide] results in increased expression of LIFR mRNA (PMID 27188386)
- [NOG protein co-treated with p-Chloromercuribenzoic Acid co-treated with the compound co-treated with 4-(5-benzo(1,3)dioxol-5-yl-4-pyridin-2-yl-1H-imidazol-2-yl)benzamide] results in increased expression of LIFR mRNA (PMID 27188386)
- [NOG protein co-treated with Phenylmercuric Acetate co-treated with the compound co-treated with 4-(5-benzo(1,3)dioxol-5-yl-4-pyridin-2-yl-1H-imidazol-2-yl)benzamide] results in increased expression of LIFR mRNA (PMID 27188386)
- [NOG protein co-treated with trichostatin A co-treated with the compound co-treated with 4-(5-benzo(1,3)dioxol-5-yl-4-pyridin-2-yl-1H-imidazol-2-yl)benzamide] results in increased expression of LIFR mRNA (PMID 27188386)
- [NOG protein co-treated with Valproic Acid co-treated with the compound co-treated with 4-(5-benzo(1,3)dioxol-5-yl-4-pyridin-2-yl-1H-imidazol-2-yl)benzamide] results in increased expression of LIFR mRNA (PMID 27188386)
- [NOG protein co-treated with Valproic Acid co-treated with the compound co-treated with 4-(5-benzo(1,3)dioxol-5-yl-4-pyridin-2-yl-1H-imidazol-2-yl)benzamide] results in decreased expression of LIG3 mRNA (PMID 27188386)
- [NOG protein co-treated with Phenylmercuric Acetate co-treated with the compound co-treated with 4-(5-benzo(1,3)dioxol-5-yl-4-pyridin-2-yl-1H-imidazol-2-yl)benzamide] results in increased expression of LIG4 mRNA (PMID 27188386)
- [NOG protein co-treated with entinostat co-treated with the compound co-treated with 4-(5-benzo(1,3)dioxol-5-yl-4-pyridin-2-yl-1H-imidazol-2-yl)benzamide] results in decreased expression of LIM2 mRNA (PMID 27188386)
- [NOG protein co-treated with mercuric bromide co-treated with the compound co-treated with 4-(5-benzo(1,3)dioxol-5-yl-4-pyridin-2-yl-1H-imidazol-2-yl)benzamide] results in decreased expression of LIM2 mRNA (PMID 27188386)
- [NOG protein co-treated with Panobinostat co-treated with the compound co-treated with 4-(5-benzo(1,3)dioxol-5-yl-4-pyridin-2-yl-1H-imidazol-2-yl)benzamide] results in decreased expression of LIM2 mRNA (PMID 27188386)
- [NOG protein co-treated with Phenylmercuric Acetate co-treated with the compound co-treated with 4-(5-benzo(1,3)dioxol-5-yl-4-pyridin-2-yl-1H-imidazol-2-yl)benzamide] results in decreased expression of LIM2 mRNA (PMID 27188386)
- [NOG protein co-treated with trichostatin A co-treated with the compound co-treated with 4-(5-benzo(1,3)dioxol-5-yl-4-pyridin-2-yl-1H-imidazol-2-yl)benzamide] results in decreased expression of LIM2 mRNA (PMID 27188386)
- [NOG protein co-treated with Valproic Acid co-treated with the compound co-treated with 4-(5-benzo(1,3)dioxol-5-yl-4-pyridin-2-yl-1H-imidazol-2-yl)benzamide] results in decreased expression of LIM2 mRNA (PMID 27188386)
- [NOG protein co-treated with Vorinostat co-treated with the compound co-treated with 4-(5-benzo(1,3)dioxol-5-yl-4-pyridin-2-yl-1H-imidazol-2-yl)benzamide] results in decreased expression of LIM2 mRNA (PMID 27188386)
- [NOG protein co-treated with Phenylmercuric Acetate co-treated with the compound co-treated with 4-(5-benzo(1,3)dioxol-5-yl-4-pyridin-2-yl-1H-imidazol-2-yl)benzamide] results in increased expression of LIMA1 mRNA (PMID 27188386)
- [NOG protein co-treated with trichostatin A co-treated with the compound co-treated with 4-(5-benzo(1,3)dioxol-5-yl-4-pyridin-2-yl-1H-imidazol-2-yl)benzamide] results in increased expression of LIMA1 mRNA (PMID 27188386)
- [NOG protein co-treated with belinostat co-treated with the compound co-treated with 4-(5-benzo(1,3)dioxol-5-yl-4-pyridin-2-yl-1H-imidazol-2-yl)benzamide] results in decreased expression of LIMCH1 mRNA (PMID 27188386)
- [NOG protein co-treated with mercuric bromide co-treated with the compound co-treated with 4-(5-benzo(1,3)dioxol-5-yl-4-pyridin-2-yl-1H-imidazol-2-yl)benzamide] results in increased expression of LIMCH1 mRNA (PMID 27188386)
- [NOG protein co-treated with Panobinostat co-treated with the compound co-treated with 4-(5-benzo(1,3)dioxol-5-yl-4-pyridin-2-yl-1H-imidazol-2-yl)benzamide] results in decreased expression of LIMCH1 mRNA (PMID 27188386)
- [NOG protein co-treated with Phenylmercuric Acetate co-treated with the compound co-treated with 4-(5-benzo(1,3)dioxol-5-yl-4-pyridin-2-yl-1H-imidazol-2-yl)benzamide] results in increased expression of LIMCH1 mRNA (PMID 27188386)
- [NOG protein co-treated with Valproic Acid co-treated with the compound co-treated with 4-(5-benzo(1,3)dioxol-5-yl-4-pyridin-2-yl-1H-imidazol-2-yl)benzamide] results in increased expression of LIMCH1 mRNA (PMID 27188386)
- [NOG protein co-treated with Phenylmercuric Acetate co-treated with the compound co-treated with 4-(5-benzo(1,3)dioxol-5-yl-4-pyridin-2-yl-1H-imidazol-2-yl)benzamide] results in decreased expression of LIN7A mRNA (PMID 27188386)
- [NOG protein co-treated with entinostat co-treated with the compound co-treated with 4-(5-benzo(1,3)dioxol-5-yl-4-pyridin-2-yl-1H-imidazol-2-yl)benzamide] results in increased expression of LINC00173 mRNA (PMID 27188386)
- [NOG protein co-treated with Phenylmercuric Acetate co-treated with the compound co-treated with 4-(5-benzo(1,3)dioxol-5-yl-4-pyridin-2-yl-1H-imidazol-2-yl)benzamide] results in increased expression of LINC00261 mRNA (PMID 27188386)
- [NOG protein co-treated with p-Chloromercuribenzoic Acid co-treated with the compound co-treated with 4-(5-benzo(1,3)dioxol-5-yl-4-pyridin-2-yl-1H-imidazol-2-yl)benzamide] results in increased expression of LINC00304 mRNA (PMID 27188386)

Compound: dorsomorphin (MeSH C516138)
